enviPath rule bt0023-3854: dialiphatic Ether + aromatic-aliphatic Ether > Alcohol + Aldehyde + Phenol derivative + Aldehyde

SMIRKS Representation
[H][#6;A;!$([#6]=[#8]):3]!@-[#8:2]!@-[#6;!$([#6]=[#8]):1]>>[#6:1]-[#8:2].[#6;A:3]=O
Reactant SMARTS
[H][#6;A;!$([#6]=[#8]):3]!@-[#8:2]!@-[#6;!$([#6]=[#8]):1]
Reactant Filter SMARTS
[$(COC=O),$([#1A]C([O;H1])OC)]
Product SMARTS
[#6:1]-[#8:2].[#6;A:3]=O
Product Filter SMARTS
Included in Composite Rules
bt0023
Scenarios
Reactions
Eawag BBD reaction r0082 Eawag BBD reaction r0146 Eawag BBD reaction r0154 Eawag BBD reaction r0274 Eawag BBD reaction r0281 Eawag BBD reaction r0359 Eawag BBD reaction r0758 Eawag BBD reaction r1023 Eawag BBD reaction r1534 Eawag BBD reaction r1632 Eawag BBD reaction r1672
Pathways
2,4,5-Trichlorophenoxyacetic Acid 2,4-Dichlorophenoxyacetic Acid Dimethyl ether Methyl tert-butyl ether Morpholine Syringate Vanillin
